WRNIP1 (Homo sapiens): relations recorded in Comparative Toxicogenomics Database
Pathway Commons computed the links between genes from records about chemicals. Many just mean that two genes share a chemical or a treatment in the cited papers.

WRNIP1 has its expression controlled by NOG [PMID 27188386].
WRNIP1 has its state changed by OGA.
WRNIP1 is affected by 4,4'-sulfonyldiphenol [PMID 31601247]; CGP 52608 [PMID 28238834]; FR900359 [PMID 37730182]; acrolein [PMID 32845096]; aristolochic acid A [PMID 33212167]; bisphenol A [PMID 31601247]; caffeine [PMID 35688186]; coumarin [PMID 35688186]; dorsomorphin [PMID 27188386]; enzyme inhibitor [PMID 23301498]; hexadecanoic acid [PMID 28073184]; ivermectin [PMID 32959892]; methotrexate [PMID 24449571]; ozone [PMID 32845096]; quercetin [PMID 35688186]; sunitinib [PMID 31533062]; temozolomide [PMID 31758290]; trichostatin A [PMID 24935251]; tris(2-butoxyethyl) phosphate [PMID 29024780]; valproic acid [PMID 23179753, 24383497, 24935251, 25979313, 26272509, 27188386 and 2 more].
WRNIP1 is in a complex with RORA.